Hedgehog-GLI pathway in embryonic development and cancer: implications for pulmonary oncology therapy
The Hedgehog-GLI pathway in embryonic development and cancer: implications for pulmonary oncology therapy. Leonel Armas-López, et al. Oncotarget. 2017 Sep 1;8(36):60684-60703. PMC5601171, Figure 5

SMO-antagonist compound AZD8542 negatively controls Hh pathway activation, promoting the genetic expression and/or activation of GLI-1. Additionally, it has been recently observed that an association exists between lncRNA GLI1-AS and GLI-1 mRNA expression levels, and afterwards promoting GLI-1 displacement to the cell membrane for a posterior interaction with an endogenous ligand (a GTPase type protein has been proposed). This promotes the nuclear translocation and transcriptional activity of GLI1A. The absence of SHH maintains the interaction of PTCH1 with SMO, contributing to the inhibition by blocking its displacement to the cell membrane, and promoting GLI proteolysis, which translocates as GLIR, and modulates the transcriptional repression of, among others, PTCH1, Cyclin D and E, FOXM1, ABCG2, and SOX2 genes.

Automatic matches of the figure's words to Homo sapiens gene names (unchecked): SMO, EGF, EGFR, PTCH1, GLI1, GAS5, PTEN, MTOR, MYC
